SYNE2 (spectrin repeat containing, nuclear envelope 2)
Signalling relations curated in SPIKE. Organism: Homo sapiens.

Interacts with: ADRB2 (Y2H) [PMID 17145710]